A compound

[Properties]
- Formula: C21H28O3
- Exact mass: 328.2038
- Mol weight: 328.44

[Reactions]
- Pregna-4,9(11)-diene-3,20-dione + Reduced acceptor + Oxygen <=> this compound + Acceptor + H2O (R04392, EC 1.14.99.24)

[Classification]
- Lipids > ST  Sterol lipids > ST02 Steroids > ST0203 C21 steroids (gluco/mineralocorticoids, progestogins) and derivatives

Name of this compound: 9,11alpha-Epoxypregn-4-ene-3,20-dione
KEGG compound C04379

[Cross-references]
- PubChem: 7020
- ChEBI: 17206
- LIPIDMAPS: LMST02030160
- J-GLOBAL: J2.750.337C
